MNXR198453: 8-demethyl-8-aminoriboflavin-5'-phosphate synthase

Reaction: FMN + O2 + L-glutamate + 3 Acceptor + H2O = 8-amino-8-demethylriboflavin 5'-phosphate + 2-oxoglutarate + CO2 + 3 a reduced two electron carrier
Not balanced or not checked.
Compounds:
- FMN (MNXM1364148; chebi:58210), C17H18N4O9P, charge -3, SMILES CC1=C(C)C=C2C(=C1)N=C1C(=O)[N-]C(=O)N=C1N2C[C@H](O)[C@H](O)[C@H](O)COP(=O)([O-])[O-]
- O2 (MNXM735438; chebi:15379), O2, charge 0, SMILES O=O
- L-glutamate (MNXM741173; chebi:29985), C5H8NO4, charge -1, SMILES [NH3+][C@@H](CCC(=O)[O-])C(=O)[O-]
- Acceptor (MNXM8975; keggC:C00028)
- H2O (WATER; mnx:WATER), H2O, charge 0, SMILES [H]O[H]
- 8-amino-8-demethylriboflavin 5'-phosphate (MNXM1364562; chebi:139569), C16H17N5O9P, charge -3, SMILES CC1=CC2=C(C=C1N)N(C[C@H](O)[C@H](O)[C@H](O)COP(=O)([O-])[O-])C1=NC(=O)[N-]C(=O)C1=N2
- 2-oxoglutarate (MNXM1368744; chebi:16810), C5H4O5, charge -2, SMILES O=C([O-])CCC(=O)C(=O)[O-]
- CO2 (MNXM13; chebi:16526), CO2, charge 0, SMILES O=C=O
- a reduced two electron carrier (MNXM36; metacycM:Donor-H2), H4*, charge 0, SMILES [H][*]([H])([H])[H]
EC numbers: 2.6.1.114 (8-demethyl-8-aminoriboflavin-5'-phosphate synthase)

The same reaction in each source database:
- MetaCyc RXN-18512: FMN + dioxygen + L-glutamate + H2O + 3 an oxidized electron carrier => 8-amino-8-demethylriboflavin 5'-phosphate + CO2 + 2-oxoglutarate + 3 a reduced two electron carrier + H+
